HDAC10-NCOR2 complex
Homo sapiens, CORUM

HDAC10 is a class II deacetylase that promotes gene transcription repression by forming a protein complex with nuclear receptor co-repressor (NCOR) proteins. Expression of DUB3 is transcriptionally repressed by the NCOR2-HDAC10 complex (PMID: 30057199).

Functions: histone deacetylase binding; nuclear receptor corepressor activity
Disease: The NCOR2 gene is frequently deleted in castration-resistant prostate cancer patient specimens, and loss of NCOR2 induces elevation of DUB3 and BRD4 proteins in cancer cells (PMID: 30057199).
Drugs: Treatment with the pan histone deacetylase inhibitor trichostatin A (TSA) increased DUB3 protein and mRNA expression in C4-2 prostate cancer cells (PMID: 30057199).
Cell line: HEK293T cells, prostata cancer cell lines (DU145, C4-2)
Purification: coimmunoprecipitation; western blot
Reference: PMID 30057199

Subunits (2):
- HDAC10 (histone deacetylase 10): Polyamine deacetylase HDAC10
- NCOR2 (nuclear receptor corepressor 2): Nuclear receptor corepressor 2
